Curated chemical-gene interactions, Comparative Toxicogenomics Database
Organism: Rattus norvegicus

The compound binds to protein:
- Alb (PMID 10746935)

The compound affects the expression of protein:
- Cyp2b1 (PMID 10462055)

The compound results in decreased expression of protein:
- Cyp2e1 (PMID 10462055)

Interactions in context:
- [AKR1C14 protein co-treated with NADP co-treated with the compound] results in increased reduction of and affects the activity of 4-hydroxyequilenin-o-quinone (PMID 21910479)
- [AKR1C14 protein co-treated with NADP co-treated with the compound] results in increased reduction of and affects the activity of 9,10-Dimethyl-1,2-benzanthracene (PMID 21910479)
- [AKR1C14 protein co-treated with NADP co-treated with the compound] results in increased reduction of and affects the activity of 9,10-phenanthrenequinone (PMID 21910479)
- [AKR1C14 protein co-treated with NADP co-treated with the compound] results in increased reduction of and affects the activity of benzo(a)pyrene-6,12-quinone (PMID 21910479)
- [AKR1C14 protein co-treated with NADP co-treated with the compound] results in increased reduction of and affects the activity of benzo(a)pyrene-7,8-dione (PMID 21910479)
- [AKR1C14 protein co-treated with NADP co-treated with the compound] results in increased reduction of and affects the activity of Chrysenes (PMID 21910479)
- [AKR1C14 protein co-treated with NADP co-treated with the compound] results in increased reduction of and affects the activity of Naphthalenes (PMID 21910479)
- [[AKR1C14 protein co-treated with NADP] results in increased metabolism of and affects the activity of benzo(a)pyrene-7,8-dione] which results in increased abundance of the compound (PMID 21910479)
- ALB protein binds to the compound (PMID 9826945)
- Benzene promotes the reaction [ALB protein binds to the compound] (PMID 9826945)

Compound: quinone (MeSH C004532)
